NKX2-1 (NK2 homeobox 1)
Signalling relations curated in SPIKE. Organism: Homo sapiens.

Upstream: TDG activates (+) NKX2-1 by physical interaction [Kovtun 2007, PMID 17129768]
Interacts with: MTTP [PMID 17474147]; NCK1 [PMID 17474147]; RARA (IP) [PMID 10617585, 16713569]; ABL1 [PMID 17474147]; CRK [PMID 17474147]; GRB2 [PMID 17474147]; FYN [PMID 17474147]; CCDC59 (Y2H) [PMID 11152647]; SRC [PMID 17474147]; FOXA2 [PMID 17220277]; SLK [PMID 17474147]; NCOA1 [PMID 17474147]; AHSA1 [PMID 17474147]